# methoxymalonate biosynthesis protein
KEGG ortholog K16027
Symbol: asm16

## Pathways
  Biosynthesis of ansamycins (map01051)
  Type I polyketide structures (map01052)

## Functional classification
  KEGG Orthology (KO) > Brite Hierarchies > Protein families: metabolism > Polyketide biosynthesis proteins
  Polyketide biosynthesis proteins > Polyketide tailoring proteins > Others

## References
  Wenzel SC et al. On the biosynthetic origin of methoxymalonyl-acyl carrier protein, the substrate for incorporation of "glycolate" units into ansamitocin and soraphen A. J Am Chem Soc 128:14325-36 (2006) doi:10.1021/ja064408t
  Yu TW et al. The biosynthetic gene cluster of the maytansinoid antitumor agent ansamitocin from Actinosynnema pretiosum. Proc Natl Acad Sci U S A 99:7968-73 (2002) doi:10.1073/pnas.092697199
